ADI1 (acireductone dioxygenase 1)
Signalling relations curated in SPIKE. Organism: Homo sapiens.

- Interacts with: DBT (IP) [PMID 17353931]; OSTF1 (Y2H) [PMID 17145710, 17353931]; MMP14 (Y2H) [PMID 14718544, 17145710]